Organism: Cellvibrio japonicus (strain Ueda107) (Pseudomonas fluorescens subsp. cellulosa)

Member: Bifunctional protein FolD, gene folD (CJA_1964), UniProt B3PHG5, EC 1.5.1.5, 3.5.4.9
  (6R)-5,10-methylene-5,6,7,8-tetrahydrofolate + NADP(+) = (6R)-5,10-methenyltetrahydrofolate + NADPH [RHEA:22812]
  (6R)-5,10-methenyltetrahydrofolate + H2O = (6R)-10-formyltetrahydrofolate + H(+) [RHEA:23700]
  Evidence for the pathway: by sequence model
Member: Serine hydroxymethyltransferase, gene glyA (CJA_2703), UniProt B3PBD6, EC 2.1.2.1
  (6R)-5,10-methylene-5,6,7,8-tetrahydrofolate + glycine + H2O = (6S)-5,6,7,8-tetrahydrofolate + L-serine [RHEA:15481]
  Cofactors: pyridoxal 5'-phosphate
  Location: Cytoplasm
  Evidence for the pathway: by sequence model

Pathway: tetrahydrofolate interconversion (one-carbon metabolism) in Cellvibrio japonicus (strain Ueda107) (Pseudomonas fluorescens subsp. cellulosa).
